alizarin 1-methyl ether
Rattus norvegicus, Comparative Toxicogenomics Database, MeSH C035010

Alizarin 1-methyl ether results in decreased expression of mRNA:
- Ca2, Calcr, Tnfsf11 (PMID 21945525)

Alizarin 1-methyl ether results in increased activity of protein:
- Ctsk (PMID 21945525)

Alizarin 1-methyl ether results in increased expression of mRNA:
- Tnfrsf11b (PMID 21945525)

Alizarin 1-methyl ether results in increased expression of protein:
- Tnfrsf11b (PMID 21945525)

Alizarin 1-methyl ether results in decreased expression of protein:
- Tnfsf11 (PMID 21945525)

Interactions in context:
- alizarin 1-methyl ether inhibits the reaction [TNFSF11 protein results in increased phosphorylation of NFKBIA protein] (PMID 21945525)
